Type: protein
Organism: Homo sapiens

Targets:
- [this protein] up-regulates NfKb-p65/p50 (complex) (indirect). PMID 9020361
- [this protein] up-regulates the activity of CHUK by phosphorylation at Ser176, Ser180; target in IKK-complex. PMID 9520446, PMID 20651737
- [this protein] up-regulates the activity of G6PD by phosphorylation at Ser40. PMID 33398181
- [this protein] up-regulates IKBKB by phosphorylation; target in IKK-complex. PMID 9520446
- [this protein] up-regulates IKK-complex (complex) by phosphorylation. PMID 9520446
- [this protein] up-regulates the activity of [this protein] by phosphorylation. PMID 20651737
- [this protein] up-regulates the activity of MMP14 by phosphorylation. PMID 27270613
- [this protein] up-regulates the activity of NFKB2 by phosphorylation at Ser870, Ser866. PMID 11239468
- [this protein] up-regulates the activity of SLC9A1 by phosphorylation. PMID 11369779
- [this protein] up-regulates the activity of STAT3 by phosphorylation at Ser727, Tyr705. PMID 17543278

Regulator: MAP3K14
Identifier: Q99558
Protein name: Mitogen-activated protein kinase kinase kinase 14